# GBAF (SWI/SNF) ATP-dependent chromatin remodeling complex, ACTL6B-BICRAL-SMARCA2 variant
Organism: Homo sapiens
Complex Portal accession: CPX-4224
Also called: GBAF complex; non-canonical SWI/SNF complex; non-canonical BAF complex; mammalian SWI/SNF complex; GBAF ATP-dependent chromatin remodeling complex; SWI/SNF ATP-dependent chromatin remodelling complex; GBAF chromatin remodeling complex; SWI/SNF complex; SWItch/Sucrose Non-Fermentable complex; BAF complex; BRM-associated factors complex; mSWI/SNF complex; GLTSCR1L-containing chromatin remodeling complex; ncBAF complex; non-canonical BRD9-containing BAF chromatin remodeling complex

An ATP-dependent chromatin remodeling complex that is predominately recruited to CTCF (P49711), KLF4 (O43474) and Sp5-dependent targets sites, promoters and enhancers, depending on cell type. Targeted to chromatin, especially to H3K27ac, H3K4me1 and H3K4me3 markers, via by the bromo domain of its BRD9 subunit. Recruitment may be aided by BRD4 (O60885), especially in embryonic stem cells (ESC). Acts predominantly as a transcriptional activator that regulates tissue development, cell differentiation and cell proliferation and maintains naive pluripotency in ESC. Mutation is several subunits are linked to various cancers. SS18-SSX fusion gene is a hallmark for synovial sarcoma and malignant rhabdoid tumour.

Properties: The SWI/SNF complexes have been reported as consisting of 8 to 14 subunits. It is likely that the two ATPases, SMARCA2/BRM and SMARCA4/BRG1, do not co-occur in the same complex. It is unclear if the 3 BCL7 protein occur in the same complex or form further variants. May contain 2 instances of subunit SMARCC1. Closely related to BICRA (GLTSCR1) variant (CPX-4223). Distinguished from the canonical SWI/SNF complexes by the inclusion of BCL7A/B/C, BICRAL, BRD9 and SS18 and lack of canonical core subunits ARID1A/B (O14497/Q8NFD5), DPF2 (Q92785), SMARCB1 (Q12824), or SMARCE1 (Q969G3).

Gene Ontology: positive regulation of cell population proliferation (GO:0008284); GBAF complex (GO:0140288); chromatin remodeling (GO:0006338); ATPase activity (GO:0016887); chromatin (GO:0000785); ATP binding (GO:0005524); negative regulation of cell differentiation (GO:0045596); regulation of transcription from RNA polymerase II promoter (GO:0006357); positive regulation of stem cell population maintenance (GO:1902459); ATPase-dependent chromatin remodeler activity (GO:0140658)

Components:
1. ACTL6B (Actin-like protein 6B, UniProt O94805)
2. SMARCA2 (SWI/SNF-related matrix-associated actin-dependent regulator of chromatin subfamily A member 2, UniProt P51531)
3. ACTB (Actin, cytoplasmic 1, UniProt P60709)
4. SS18 (Protein SSXT, UniProt Q15532)
5. BCL7A (B-cell CLL/lymphoma 7 protein family member A, UniProt Q4VC05)
6. BICRAL (BRD4-interacting chromatin-remodeling complex-associated protein-like, UniProt Q6AI39)
7. BCL7C (B-cell CLL/lymphoma 7 protein family member C, UniProt Q8WUZ0)
8. SMARCC1 (SWI/SNF complex subunit SMARCC1, UniProt Q92922)
9. SMARCD1 (SWI/SNF-related matrix-associated actin-dependent regulator of chromatin subfamily D member 1, UniProt Q96GM5)
10. BCL7B (B-cell CLL/lymphoma 7 protein family member B, UniProt Q9BQE9)
11. BRD9 (Bromodomain-containing protein 9, UniProt Q9H8M2)

Disease: Malignant rhabdoid tumour (MRT) [EFO:0005701]: a very aggressive form of tumour originally described as a variant of Wilms tumour, which is primarily a kidney tumour that occurs mainly in children.; Synovial sarcoma [EFO:0001376]: A malignant neoplasm characterized by the chromosomal translocation t(X;18)(p11;q11). It can occur at any age, but mainly affects young adults, more commonly males. Although any site can be affected, the vast majority of the cases arise in the deep soft tissues of extremities, especially around the knee. Microscopically, synovial sarcoma is classified as monophasic (with a spindle or epithelial cell component) or biphasic (with both spindle and epithelial cell components). Synovial sarcomas can recur or metastasize to the lungs, bones, and lymph nodes.; Cancer [MONDO:0004992]: a variety of mutations in several subunits can cause a wide range of cancers. Mutations in the BGM homologue BRG1 (P51532) are particularly linked to tumorigenesis.
EC: 3.6.4
Evidence: biological system reconstruction evidence based on inference from background scientific knowledge used in manual assertion (ECO:0005547)
References: PMID PPR59167, PMID 11790558, PMID 23644491, PMID 9843504, PMID 28408647, PMID 30397315, PMID 12620226, PMID 29374058, PMID 30510198